A compound

[Properties]
- Formula: C16H16O4
- Exact mass: 272.1049
- Mol weight: 272.29

[Reactions]
- this compound + Oxygen <=> 2 4-Hydroxy-3-methoxy-benzaldehyde (R00043, EC 1.13.11.43)

Name of this compound: 1,2-Bis(4-hydroxy-3-methoxyphenyl)ethylene
KEGG compound C04547

[Cross-references]
- PubChem: 7153
- ChEBI: 17501 36390
- PDB-CCD: V5P[PDBj]
- NIKKAJI: J408.837I
